MNXR199910: reaction in the MetaNetX namespace

Reaction: dTDP (MNXM152) + 2 H(+) (MNXM1) + sibiromycin (MNXM681410) = sibiromycin aglycon (MNXM1559807) + dTDP-sibirosamine (MNXM1559811)
Mass and charge balanced.
EC numbers: 2.4.1

The same reaction in each source database:
- MetaCyc RXN-23241: dTDP-sibirosamine + sibiromycin aglycon => sibiromycin + dTDP + H+
